# NADH dehydrogenase [ubiquinone] 1 beta subcomplex subunit 1 (gene NDUFB1, UniProt O75438, HMDBP00118, locus 14q32.12); also called CI-MNLL, Complex I-MNLL, NADH-ubiquinone oxidoreductase MNLL subunit

Organism: Homo sapiens
Type: enzyme
Location: Single-pass membrane protein; Mitochondrion inner membrane; Matrix side
General function: Involved in NADH dehydrogenase activity
Specific function: Accessory subunit of the mitochondrial membrane respiratory chain NADH dehydrogenase (Complex I), that is believed not to be involved in catalysis. Complex I functions in the transfer of electrons from NADH to the respiratory chain. The immediate electron acceptor for the enzyme is believed to be ubiquinone
Domains: NADH_oxidored (PF08040)

## Associated metabolites
NADH; Sulfide; Fe2+; NAD; FAD; QH2; Ubiquinone-1; Ubiquinone-2

## Gene Ontology
Component: organelle; membrane-bounded organelle; intracellular membrane-bounded organelle; mitochondrion
Function: oxidoreductase activity; oxidoreductase activity, acting on nadh or nadph; nadh dehydrogenase activity; catalytic activity

## References
PMID 14702039, PMID 15489334, PMID 12508121, PMID 12611891, PMID 9653160, PMID 12477932